Toxic mechanisms of action for mustards and lewisites
Current progress in research on ocular injury caused by exposure to vesicants. Marina Gorbatyuk, et al. Prog Retin Eye Res. 2025 Nov;109(NA). PMC12724435, F3

Despite their distinct chemistry and generally non-overlapping molecular targets, the mustards and lewisites converge to produce cytotoxic effects of mustard alkylation and lewisite coordination converge to activate cell death pathways. (Left) Mustards cyclize to short-lived onium ions that undergo SN2 attack to yield DNA mono-adducts, interstrand (ICL) and intrastrand crosslinks, and DNA:protein crosslinks (DPC), with concurrent protein alkylation of enzymes and cytoskeletal elements. These primary lesions trigger checkpoint failure (ICL) pathways, overstimulate PARP-1, deplete NAD+, constrain glycolysis, and depress ATP. (Right) Lewisites coordinate with cellular thiolates and selenolates with preference for vicinal 1,2-dithiols and selenocysteine, targeting lipoyl domains on pyruvate and α-ketoglutarate dehydrogenase complexes and thioredoxin reductase. Coordination at these sites blocks substrate entry into the tricarboxylic acid cycle, collapses ATP supply, and shifts the cellular redox setpoint toward oxidative stress without a genotoxic latency. (Center) The vesicant families functionally converge to elicit a shared set of cytotoxic effects that trigger cell death and barrier failure
